Arabinose 5-phosphate isomerase (kdsD, PA4457)

Organism: Pseudomonas aeruginosa PAO1
General function: Involved in protein binding
Specific function: Catalyzes the interconversion of D-arabinose 5-phosphate and D-ribulose 5-phosphate

Metabolites:
D-Arabinose 5-phosphate; D-Ribulose 5-phosphate

Gene Ontology:
Function: binding; carbohydrate binding; catalytic activity; isomerase activity; sugar binding
Process: carbohydrate metabolic process; metabolic process; primary metabolic process